Toyocamycin + H2O <=> Sangivamycin
KEGG reaction R13814

Equation:
Toyocamycin + H2O <=> Sangivamycin

Substrate-product pairs:
* Toyocamycin / Sangivamycin (RC01432)

Pathways:
* Biosynthesis of various antibiotics (map00998)

Enzymes:
* (EC 4.2.1.-)

Orthologs:
* K29339 (K29339)
* K29340 (K29340)
* K29341 (K29341)

Comment:
* toyocamycin nitrile hydratase

References:
* McCarty RM and Bandarian V. Deciphering deazapurine biosynthesis: pathway for pyrrolopyrimidine nucleosides toyocamycin and sangivamycin. Chem Biol 15:790-8 (2008) PMID:18721750
